Enzyme class EC 2.7.3.-: Transferases > Transferring phosphorus-containing groups > Phosphotransferases with a nitrogenous group as acceptor

Members:

- EC 2.7.3.1: guanidinoacetate kinase. guanidinoacetate + ATP = phosphoguanidinoacetate + ADP + H(+)
- EC 2.7.3.2: creatine kinase. creatine + ATP = N-phosphocreatine + ADP + H(+)
- EC 2.7.3.3: arginine kinase. L-arginine + ATP = N(omega)-phospho-L-arginine + ADP + H(+)
- EC 2.7.3.4: taurocyamine kinase. taurocyamine + ATP = N-phosphotaurocyamine + ADP + H(+)
- EC 2.7.3.5: lombricine kinase. L-lombricine + ATP = N-phospho-L-lombricine + ADP + H(+)
- EC 2.7.3.6: hypotaurocyamine kinase. hypotaurocyamine + ATP = N(omega)-phosphohypotaurocyamine + ADP + H(+)
- EC 2.7.3.7: opheline kinase. guanidinoethyl methyl phosphate + ATP = N'-phosphoguanidinoethyl methylphosphate + ADP + H(+)
- EC 2.7.3.8: ammonia kinase. NH4(+) + ATP = phosphoramidate + ADP + 2 H(+)
- EC 2.7.3.9: phosphoenolpyruvate--protein phosphotransferase. L-histidyl-[protein] + phosphoenolpyruvate = N(pros)-phospho-L-histidyl-[protein] + pyruvate
- EC 2.7.3.10: agmatine kinase. agmatine + ATP = N(4)-phosphoagmatine + ADP + 2 H(+)
- EC 2.7.3.11: Transferred entry: 2.7.13.1 (protein-histidine pros-kinase)
- EC 2.7.3.12: Transferred entry: 2.7.13.2 (protein-histidine tele-kinase)
- EC 2.7.3.13: glutamine kinase. L-glutamine + ATP + H2O = N(5)-phospho-L-glutamine + AMP + phosphate + 2 H(+)
